Possible Homo sapiens genes, matched automatically to the figure's text: IGF1R, IGFBP2, IGFBP6, IGFBP5, IGFBP3, IGFBP1, IGFBP4, IGF1, IGF2, IRS1, GRB2, PTEN, PDK1, BAD, TSC2, JUN, FOS

Caption: Signaling via the IGF-1R begins with binding of its ligands, IGF-1, IGF-2, or insulin, to the extracellular α-subunit, and this in turn leads to phosphorylation of the intracellular β-subunits. Recruitment of the adaptor protein IRS-1 to the activated receptor initiates signaling via the PI3K-AKT pathway leading to such cellular responses as protection from apoptosis, proliferation, and translation. Recruitment of adaptor protein SHC leads to activation of the RAS-MEK pathways leading to changes in gene expression. In addition to the formation of homodimers, IGF-1R/IR-A hybrid receptors can be formed comprising of two half receptors; signaling via the hybrid receptors leads to proliferation. In contrast to IR-A, IR-B binds primarily to insulin initiating glucose metabolism.
Paper: Understanding the Key to Targeting the IGF Axis in Cancer: A Biomarker Assessment. Kunal Amratlal Lodhia, et al. Front Oncol. 2015;5:142. PMC4495315, F1
Pathway figure: Signaling via the IGF-1R begins with binding of its ligands, IGF-1, IGF-2, or insulin, to the extracellular Alpha-subunit, and this in turn leads to phosphorylation of the intracellular Beta-subunits
